MNXR201395: reaction in the MetaNetX namespace

Reaction: 2 reduced [NADPH--hemoprotein reductase] + 6-deoxo-28-nortyphasterol + 2 O2 = 2 oxidized [NADPH--hemoprotein reductase] + 28-nortyphasterol + 3 H2O
Not balanced or not checked.

The same reaction in each source database:
- Rhea 70135: 6-deoxo-28-nortyphasterol + 2 reduced [NADPH--hemoprotein reductase] + 2 O2 = 28-nortyphasterol + 2 oxidized [NADPH--hemoprotein reductase] + 3 H2O + 2 H(+)
